Gast (MGI:MGI:104768)
GO-CAM causal activity model. Organism: Mus musculus.

Annotated activities:
- Gast has protein binding; input Cckbr; occurs in brain [PMID 8876222]
- Gast has protein binding; input Cckbr; occurs in pancreas [PMID 8876222]